Pathway: coenzyme A biosynthesis
Organism: Listeria monocytogenes serotype 4b (strain CLIP80459)

Class: Cofactor biosynthesis

Sub-pathway: CoA from (R)-pantothenate
Step 1 of 5: Pantothenate kinase, gene coaA (Lm4b_00942), UniProt C1L1J5, EC 2.7.1.33
  (R)-pantothenate + ATP = (R)-4'-phosphopantothenate + ADP + H(+) [RHEA:16373]
  Location: Cytoplasm
  Evidence for the pathway: by sequence model
Step 1 of 5: Type III pantothenate kinase, gene coaX (Lm4b_00219), UniProt C1KYF4, EC 2.7.1.33
  (R)-pantothenate + ATP = (R)-4'-phosphopantothenate + ADP + H(+) [RHEA:16373]
  Cofactors: NH4(+), K(+)
  Location: Cytoplasm
  Evidence for the pathway: by sequence model
Step 4 of 5: Phosphopantetheine adenylyltransferase, gene coaD (Lm4b_02073), UniProt C1KX05, EC 2.7.7.3
  (R)-4'-phosphopantetheine + ATP + H(+) = 3'-dephospho-CoA + diphosphate [RHEA:19801]
  Cofactors: Mg(2+)
  Location: Cytoplasm
  Function: Reversibly transfers an adenylyl group from ATP to 4'-phosphopantetheine, yielding dephospho-CoA (dPCoA) and pyrophosphate.
  Evidence for the pathway: by sequence model
